Organism: Homo sapiens
Location: Cell membrane; Multi-pass membrane protein; Cell junction; tight junction
General function: Involved in structural molecule activity
Specific function: Plays a major role in tight junction-specific obliteration of the intercellular space, through calcium- independent cell-adhesion activity
Domains: PMP22_Claudin (PF00822)

Associated metabolites
Calcium

Gene Ontology
Component: cell part; membrane; membrane part; plasma membrane part; cell junction; cell-cell junction; occluding junction; tight junction
Function: structural molecule activity

References
PMID 15489334, PMID 12975309, PMID 11585919

Protein: Claudin-18 (gene CLDN18, UniProt P56856, HMDBP07601, locus 3q22.3)